Modelling Intracellular Calcium Cycling in Ventricular Myocytes (CellML model, repository shahriariravanian/cell)

Publication: PMID 14645059

This is the original unchecked version of the model imported from the previous CellML model repository, 24-Jan-2006.
Cardiac myocyte contraction is stimulated by a rise in the concentration of intracellular calcium ([Ca2+]i), which in turn is due to the coordinated release of calcium from the sarcoplasmic reticulum (SR) via ryanodine receptors (RyR). These receptors are close to the L-type calcium channels in the cell surface membrane, and when the cell is depolarised, the calcium that enters the cell through the L-type channels is confined within a microdomain (the dyadic junction). The RyR then sense this increase in [Ca2+]i and respond by opening and releasing more calcium from the SR in a process known as calcium-induced calcium releases (CICR). The cell's contractile elements are activated by this increase in [Ca2+]i and the cell contracts. A calcium-activated uptake pump then pumps calcium back into the SR. This interaction between membrane potential and intracellular calcium cycling forms the basis of excitation-contraction (EC) coupling. The calcium system is driven by an action potential waveform that is itself dependent on the dynamics of the calcium system.
There have been several efforts to mathematically model intracellular calcium dynamics, such as:
Modelling the Functional Ca2+ Release Unit, 1999, Rice et al., 1999
Model of Ryanodine Receptor Gating in Cardiac Muscle, 1999, Stern et al.
Sobie et al. Mechanism of Cardiac Ca2+ Spark Termination, 2002
which focus on the detailed calcium dynamics within the dyadic junction. Several authors have developed models of calcium cycling at the whole cell level, including:
Luo-Rudy Ventricular Model II (dynamic), 1994
Jafri-Rice-Winslow Ventricular Model, 1998
Snyder et al., Cardiocyte Ca2+ Dynamics, 2000
However, some of these models are lacking in physiological detail; for example, some ignore intracellular calcium compartmentation, or they overlook the fact that calcium release from the SR is in fact the summation of several discrete events.
In the publication described here, Shiferaw et al. present a new model of EC coupling in ventricular myocytes (see below). In contrast to the previously published models this one represents calcium release from the SR as a summation of elementary release events that correspond to calcium sparks. In addition, the model includes features that are absent in the earlier models, such as:
a description of intracellular sodium accumulation;
compartmentation of myoplasm into a submembrane space near the sarcolemma, and the rest of the myoplasm; and
a calcium diffusional delay between the network SR (NSR) and the junctional SR (JSR)
The model has been described here in CellML (the raw CellML description of the Shiferaw et al. 2003 model can be downloaded in various formats as described in ).
The complete original paper reference is cited below:
Model of Intracellular Calcium Cycling in Ventricular Myocytes, Y. Shiferaw, M. A. Wantanabe, A. Garfinkel, J. N. Weiss, and A. Karma, 2003, Biophysical Journal, 85, 3666-3686. PubMed ID: 14645059

Component Ca_concentration_in_the_dyadic_space
  values: cp = 5 micromolar, alpha = 50
  d(cp)/dtime = alpha * (I_rel - I_d + i_Ca)
Component Ca_concentration_in_the_local_JSR
  values: cf_jsr = 100 micromolar
  d(cf_jsr)/dtime = I_tr - I_rel
Component release_current
  values: gs = 120 first order rate constant, a = 0, cp_ = 65 micromolar, kd = 0.5 third order rate constant
  I_rel = gs * a * (cf_jsr - cp)
  d(a)/dtime = (a_infinity - a) / tau_a
  a_infinity = cp^2 / (cp^2 + cp_^2)
  tau_a = 1 / (kd * (cp^2 + cp_^2))
Component diffusion_current
  values: tau_p = 0.0025 second
  I_d = (cp - cs) / tau_p
Component transfer_current
  values: tau_tr = 0.05 second, cf_nsr = 100 micromolar
  I_tr = (cf_nsr - cf_jsr) / tau_tr
Component L_type_Ca_channel
  values: M = 1, ko = 8 first order rate constant, q = 1, gamma = 1, tau_q = 10 millisecond, i_Ca_ = 25 micromolar per coulomb cm, P_Ca = 0.00054 cm per second, cs_ = 0.5 micromolar
  I_Ca = M * Po * i_Ca
  Po = d_infinity * f * q
  q_infinity = 1 / (1 + (cs / cs_)^gamma)
  tau_q = q_infinity / ko
  alpha_q = q_infinity / tau_q
  beta_q = (1 - q_infinity) / tau_q
  d(q)/dtime = alpha_q * (1 - q) - beta_q * q
  i_Ca = i_Ca_ * P_Ca * 4 * V * F^2 / (R * T) * (cs * exp(2 * V * F^2 / (R * T)) - 0.341 * Cao) / (exp(2 * V * F^2 / (R * T)) - 1) / M
Component L_type_Ca_channel_d_gate
  values: d = 0, tau_d = 4 millisecond
  alpha_d = d_infinity / tau_d
  d_infinity = 1 / (1 + exp((-(V - 5)) / 6.24))
  beta_d = (1 - d_infinity) / tau_d
  d(d)/dtime = alpha_d * (1 - d) - beta_d * d
Component L_type_Ca_channel_f_gate
  values: f = 1, tau_f = 30 millisecond
  alpha_f = f_infinity / tau_f
  f_infinity = 1 / (1 + exp((V + 35) / 8.6))
  beta_f = (1 - f_infinity) / tau_f
  d(f)/dtime = alpha_f * (1 - f) - beta_f * f
Component Na_Ca_exchanger
  values: K_NaCa = 20000 flux, K_mNa = 87.5 millimolar, K_mCa = 1.38 millimolar, K_sat = 0.1, eta = 0.35
  I_NaCa = K_NaCa * 1 / (K_mNa^3 + Nao^3) * 1 / (K_mCa + Cao) * 1 / (1 + K_sat * exp((eta - 1) * V * F / (R * T))) * (exp(eta * V * F / (R * T)) * Nai^3 * Cao - exp((eta - 1) * V * F / (R * T)) * Nao^3 * cs)
Component uptake_current
  values: vup = 250 flux, cup = 0.5 micromolar
  I_up = vup * ci^2 / (ci^2 + cup^2)
Component calcium_buffering
  values: CaTi = 0 micromolar, CaTs = 0 micromolar, kT_on = 32.7 second order rate constant, kT_off = 19.6 first order rate constant, BT = 70 micromolar, BSR = 47 micromolar, BCd = 24 micromolar, KSR = 0.6 micromolar, KCd = 7 micromolar, ci = 0.5 micromolar, cs = 0.5 micromolar
  d(CaTi)/dtime = I_trpn_i
  I_trpn_i = kT_on * ci * (BT - CaTi) - kT_off * CaTi
  beta_ci = (1 + BSR * KSR / (ci + KSR)^2 + BCd * KCd / (ci + KCd)^2)^(-1)
  d(CaTs)/dtime = I_trpn_s
  I_trpn_s = kT_on * cs * (BT - CaTs) - kT_off * CaTs
  beta_cs = (1 + BSR * KSR / (cs + KSR)^2 + BCd * KCd / (cs + KCd)^2)^(-1)
Component Ca_concentration_in_the_submembrane_space
  values: vi = 0.0001 microlitre, vs = 1e-05 microlitre
  d(cs)/dtime = beta_cs * (vi / vs * (I_r - ((cs - ci) / taus + I_Ca) + I_NaCa) - I_trpn_s)
Component Ca_concentration_in_the_cytosol
  d(ci)/dtime = beta_ci * ((cs - ci) / taus - (I_up + I_trpn_i))
Component total_Ca_concentration_in_the_SR
  values: cj = 100 micromolar
  d(cj)/dtime = I_up - I_r
Component average_Ca_concentration_in_unrecruited_JSR_compartments
  values: cj_ = 100 micromolar, taua = 50 millisecond
  d(cj_)/dtime = (cj - cj_) / taua
Component Ca_flux_out_of_the_SR
  values: I_r = 0 picoA, taur = 20 millisecond, g = 15000 sparks per micromolar, s = -1065 micromolar, A = 0, u = 11.3 first order rate constant
  I_r = -g * I_Ca * Q * I_r / taur
  N = -g * I_Ca * A
  Q = {0 if cj_ < 50 and cj_ > 0; cj_ - 50 if cj_ < 115 and cj_ >= 50; u * cj_ + s if cj_ >= 115}
Component membrane
  values: Vmin = -80 millivolt, Vmax = 30 millivolt, m = 1, a = 0.666667, T = 0.35 second
  V = {Vmin + (Vmax - Vmin) * (1 - ((time - m * T) / (m * T))^2)^0.5 if time <= m * T + x * T and time >= m * T; Vmin if time < (m + 1) * T and time > m * T + x * T}
  x = a / (a + T)
Component intracellular_Na_concentration
  values: a = 15 millimolar, b = 0, T = 0.35 second
  Nai = a / (1 + b * T^0.5)
Component physical_constants_and_ionic_concentrations
  values: Nao = 140 millimolar, Cao = 1.8 millimolar, R = 8.314 joule per mole kelvin, T = 310 kelvin, F = 96500 coulomb per mole, taus = 10 millisecond